MNXR184770: reaction in the MetaNetX namespace

Reaction: N-terminal-L-alanine + acetyl-CoA = N-terminal-N-Ac-L-alanine + CoA
Not balanced or not checked.
Compounds:
- N-terminal-L-alanine (MNXM1091470; seedM:cpd37125), C3H7NO*, charge 1, SMILES [*]C(=O)[C@H](C)[NH3+]
- acetyl-CoA (MNXM1104266; chebi:57288), C23H34N7O17P3S, charge -4, SMILES CC(=O)SCCNC(=O)CCNC(=O)[C@H](O)C(C)(C)COP(=O)([O-])OP(=O)([O-])OC[C@H]1O[C@@H](N2C=NC3=C2N=CN=C3N)[C@H](O)[C@@H]1OP(=O)([O-])[O-]
- N-terminal-N-Ac-L-alanine (MNXM1091482; seedM:cpd37220), C5H8NO2*, charge 0, SMILES [*]C(=O)[C@H](C)NC(C)=O
- CoA (MNXM727276; chebi:57287), C21H32N7O16P3S, charge -4, SMILES CC(C)(COP(=O)([O-])OP(=O)([O-])OC[C@H]1O[C@@H](N2C=NC3=C2N=CN=C3N)[C@H](O)[C@@H]1OP(=O)([O-])[O-])[C@@H](O)C(=O)NCCC(=O)NCCS

The same reaction in each source database:
- ModelSEED rxn42729: Acetyl-CoA + N-terminal-L-alanine = CoA + H+ + N-terminal-N-Ac-L-alanine
